MNXR112798: S-adenosyl-L-methionine:dimethyl-selenide Se-methyltransferase

Reaction: S-adenosyl-L-homocysteine + trimethylselenonium = S-adenosyl-L-methionine + dimethylselenide
Mass and charge balanced.
Compounds:
- S-adenosyl-L-homocysteine (MNXM1102167; chebi:57856), C14H20N6O5S, charge 0, SMILES NC1=NC=NC2=C1N=CN2[C@@H]1O[C@H](CSCC[C@H]([NH3+])C(=O)[O-])[C@@H](O)[C@H]1O
- trimethylselenonium (MNXM22184; chebi:77058), C3H9Se, charge 1, SMILES C[Se+](C)C
- S-adenosyl-L-methionine (MNXM1363767; chebi:59789), C15H23N6O5S, charge 1, SMILES C[S+](CC[C@H]([NH3+])C(=O)[O-])C[C@H]1O[C@@H](N2C=NC3=C2N=CN=C3N)[C@H](O)[C@@H]1O
- dimethylselenide (MNXM6253; chebi:4610), C2H6Se, charge 0, SMILES C[Se]C
EC numbers: 2.1.1.96 (thioether S-methyltransferase)

The same reaction in each source database:
- KEGG R09370 (S-adenosyl-L-methionine:dimethyl-selenide Se-methyltransferase): S-Adenosyl-L-methionine + Dimethyl selenide <=> S-Adenosyl-L-homocysteine + Trimethylselenonium
- ModelSEED rxn16211 (S-adenosyl-L-methionine:dimethyl-selenide Se-methyltransferase; R09370): S-Adenosyl-L-methionine + Dimethyl selenide = S-Adenosyl-homocysteine + Trimethylselenonium
